# Securin-separase complex

Organism: Homo sapiens
Source: CORUM
Purification: cosedimentation; molecular sieving
Reference: PMID 15880121

Subunits (2):
- ESPL1 (extra spindle pole bodies like 1, separase): Separin
- PTTG1 (PTTG1 regulator of sister chromatid separation, securin): Securin

Functions: nuclear division; chromosome segregation
